Pathway: L-leucine biosynthesis
Organism: Picosynechococcus sp. (strain ATCC 27264 / PCC 7002 / PR-6) (Agmenellum quadruplicatum)

Class: Amino-acid biosynthesis

Sub-pathway: L-leucine from 3-methyl-2-oxobutanoate
Step 1 of 4: 2-isopropylmalate synthase, gene leuA (SYNPCC7002_A1356), UniProt B1XLQ9, EC 2.3.3.13
  3-methyl-2-oxobutanoate + acetyl-CoA + H2O = (2S)-2-isopropylmalate + CoA + H(+) [RHEA:21524]
  Cofactors: Mn(2+)
  Location: Cytoplasm
  Evidence for the pathway: by sequence model
Step 2 of 4: 3-isopropylmalate dehydratase large subunit, gene leuC (SYNPCC7002_A1353), UniProt B1XLQ6, EC 4.2.1.33
  (2R,3S)-3-isopropylmalate = (2S)-2-isopropylmalate [RHEA:32287]
  Cofactors: [4Fe-4S] cluster
  Function: Catalyzes the isomerization between 2-isopropylmalate and 3-isopropylmalate, via the formation of 2-isopropylmaleate.
  Evidence for the pathway: by sequence model
